An enzyme

Reaction
UDP-2,3-diacetamido-2,3-dideoxy-alpha-D-glucuronate = UDP-2,3-diacetamido-2,3-dideoxy-alpha-D-mannuronate

Reactions in KEGG
UDP-2,3-diacetamido-2,3-dideoxy-alpha-D-glucuronate <=> UDP-2,3-diacetamido-2,3-dideoxy-alpha-D-mannuronate (R09600)

Substrates
UDP-2,3-diacetamido-2,3-dideoxy-alpha-D-glucuronate

Products
UDP-2,3-diacetamido-2,3-dideoxy-alpha-D-mannuronate

Pathways
O-Antigen nucleotide sugar biosynthesis (map00541)
Metabolic pathways (map01100)

Name of this enzyme: UDP-2,3-diacetamido-2,3-dideoxyglucuronic acid 2-epimerase
EC 5.1.3.23
Class: Isomerases > Racemases and epimerases > Acting on carbohydrates and derivatives
Systematic name: 2,3-diacetamido-2,3-dideoxy-alpha-D-glucuronate 2-epimerase
Also called: UDP-GlcNAc3NAcA 2-epimerase; UDP-alpha-D-GlcNAc3NAcA 2-epimerase; 2,3-diacetamido-2,3-dideoxy-alpha-D-glucuronic acid 2-epimerase; WbpI; WlbD

Comment
This enzyme participates in the biosynthetic pathway for UDP-alpha-D-ManNAc3NAcA (UDP-2,3-diacetamido-2,3-dideoxy-alpha-D-mannuronic acid), an important precursor of the B-band lipopolysaccharide of Pseudomonas aeroginosa serotype O5 and of the band-A trisaccharide of Bordetella pertussis, both important respiratory pathogens [1]. The enzyme is highly specific as UDP-alpha-D-GlcNAc, UDP-alpha-D-GlcNAcA (UDP-2-acetamido-2-deoxy-alpha-D-glucuronic acid) and UDP-alpha-D-GlcNAc3NAc (UDP-2,3-diacetamido-2,3-dideoxy-alpha-D-glucose) cannot act as substrates [1].

Orthologs
UDP-GlcNAc3NAcA epimerase (wbpI, wlbD, K13019)

History
EC 5.1.3.23 created 2007

References
Westman EL et al. Identification and biochemical characterization of two novel UDP-2,3-diacetamido-2,3-dideoxy-alpha-D-glucuronic acid 2-epimerases from respiratory pathogens. Biochem J 405:123-30 (2007) PMID:17346239
Westman EL et al. Erratum report: Identification and biochemical characterization of two novel UDP-2,3-diacetamido-2,3-dideoxy-alpha-D-glucuronic acid 2-epimerases from respiratory pathogens. Biochem J 405:625 (2007)
Sri Kannathasan V et al. Overexpression, purification, crystallization and data collection on the Bordetella pertussis wlbD gene product, a putative UDP-GlcNAc 2'-epimerase. Acta Crystallogr D Biol Crystallogr 57:1310-2 (2001) PMID:11526328
